Organism: Prochlorococcus marinus (strain NATL1A)

Sub-pathway: riboflavin from 2-hydroxy-3-oxobutyl phosphate and 5-amino-6-(D-ribitylamino)uracil
Step 1 of 2: 6,7-dimethyl-8-ribityllumazine synthase, gene ribH (NATL1_21111), UniProt A2C5A7, EC 2.5.1.78
  (2S)-2-hydroxy-3-oxobutyl phosphate + 5-amino-6-(D-ribitylamino)uracil = 6,7-dimethyl-8-(1-D-ribityl)lumazine + phosphate + 2 H2O + H(+) [RHEA:26152]
  Evidence for the pathway: by sequence model

Pathway: riboflavin biosynthesis (cofactor biosynthesis) in Prochlorococcus marinus (strain NATL1A).
